A drug group

## Class
* Cardiovascular agent
* DG01466  Adrenergic receptor antagonist
* DG01464  beta-Adrenergic receptor antagonist (Beta blocker)
* DG01653  Antiarrhythmics
* DG01806  Class II antiarrhythmic agent

The drug group described above: Tertatolol
KEGG drug group DG00309

## Members
* D07182  Tertatolol (INN)
* D08572  Tertatolol hydrochloride

## Comment
* ATC code: C07AA16
